Organism: Homo sapiens
Source: UbiBrowser, known E3 ligase substrates

Substrates (1):
- PIK3R1 (phosphoinositide-3-kinase regulatory subunit 1): PMID 27708159

E3 family: BTB_3
E3 ubiquitin ligase: KBTBD2 (kelch repeat and BTB domain containing 2)
